Organism: Clostridiaceae
Source: RegPrecise 3
Regulator type: RNA regulatory element
Genomes: Clostridium beijerincki NCIMB 8052 (9 genes); Clostridium perfringens ATCC 13124 (24 genes); Clostridium tetani E88 (45 genes); Clostridium acetobutylicum ATCC 824 (25 genes); Clostridium difficile 630 (25 genes); Clostridium sp. OhILAs (43 genes); Clostridium phytofermentans ISDg (32 genes); Clostridium novyi NT (25 genes); Clostridium cellulolyticum H10 (25 genes); Clostridium scindens ATCC 35704 (12 genes); Clostridium sp. SS2/1 (5 genes); Clostridium bolteae ATCC BAA-613 (6 genes); Clostridium botulinum A str. ATCC 3502 (42 genes); Clostridium leptum DSM 753 (6 genes); Clostridium kluyveri DSM 555 (4 genes); Clostridium bartlettii DSM 16795 (36 genes); Clostridium butyricum 5521 (18 genes); Clostridium nexile DSM 1787 (6 genes); Clostridium hiranonis DSM 13275 (4 genes)

Regulated gene orthologs, most conserved first:
- cbiM (Substrate-specific component CbiM of cobalt ECF transporter): 14 of 19 genomes (CPF_0185, CTC00723, CAC1365, CD0324, Clos_1011, null, NT01CX_1329, Ccel_1266, CLOSCI_03609, CBO0917, CKL_3429, CLOBAR_01388, CBY_1415, CLOHIR_01689)
- cbiN (Additional substrate-specific component CbiN of cobalt ECF transporter): 13 of 19 genomes (CPF_0186, CAC1366, CD0325, Clos_1012, null, NT01CX_1330, Ccel_1267, CLOSCI_03610, CBO0917A, CKL_3428, CLOBAR_01387, CBY_1414, CLOHIR_01690)
- cbiQ (Transmembrane component CbiQ of energizing module of cobalt ECF transporter): 13 of 19 genomes (CPF_0187, CTC00724, CAC1367, CD0326, Clos_1013, null, NT01CX_1331, Ccel_1268, CLOSCI_03611, CBO0918, CKL_3427, CLOBAR_01386, CLOHIR_01691)
- cbiC (Cobalt-precorrin-8x methylmutase (EC 5.4.1.2)): 12 of 19 genomes (Cbei_2311, CPF_1435, CTC00732, CAC1376, CD3430, Clos_1015, null, NT01CX_0582, Ccel_1285, CBO0925, CLOBAR_01417, CBY_3395)
- cbiD (Cobalt-precorrin-6 synthase, anaerobic): 12 of 19 genomes (Cbei_2312, CPF_1434, CTC00733, CAC1377, CD3429, Clos_1016, null, NT01CX_0581, Ccel_1270, CBO0936, CLOBAR_01416, CBY_3397)
- cbiF (Cobalt-precorrin-4 C11-methyltransferase (EC 2.1.1.133)): 12 of 19 genomes (Cbei_2316, CPF_1430, CTC00736, CAC1380, CD3426, Clos_1019, null, NT01CX_0577, Ccel_1272, CBO0947, CLOBAR_01413, CBY_3401)
- cbiG (Cobalamin biosynthesis protein CbiG): 12 of 19 genomes (Cbei_2317, CPF_1429, CTC00737, CAC1370, CD3425, Clos_1020, null, NT01CX_0576, Ccel_1273, CBO0948, CLOBAR_01412, CBY_3402)
- cbiA (Cobyrinic acid A,C-diamide synthase): 11 of 19 genomes (Cbei_2310, CTC00731, CAC1375, CD3434, Clos_0862, null, NT01CX_0583, Ccel_1283, CBO0924, CLOBAR_01421, CBY_3394)
- cbiL (Cobalt-precorrin-2 C20-methyltransferase (EC 2.1.1.130)): 11 of 19 genomes (Cbei_2315, CPF_1431, CTC00735, CAC1379, Clos_1023, null, NT01CX_0578, Ccel_1271, CBO0946, CLOBAR_01408, CBY_3400)
- cbiP (Cobyric acid synthase): 11 of 19 genomes (CPF_1300, CTC00720, CAC1374, CD3435, Clos_0863, null, NT01CX_2081, Ccel_1284, CBO0914, CLOBAR_01422, CBY_3407)
- cbiO (ATPase component CbiO of energizing module of cobalt ECF transporter): 11 of 19 genomes (CPF_0188, CAC1368, CD0327, Clos_1014, null, NT01CX_1332, Ccel_1269, CLOSCI_03612, CKL_3426, CLOBAR_01385, CLOHIR_01692)
- cbiH (Cobalt-precorrin-3b C17-methyltransferase): 11 of 19 genomes (CPF_1428, CTC00739, CAC1382, CD3424, Clos_1021, null, NT01CX_0575, Ccel_1275, CBO0949, CLOBAR_01411, CBY_3403)
- cbiJ (Cobalt-precorrin-6x reductase (EC 1.3.1.54)): 11 of 19 genomes (CPF_1427, CTC00740, CAC1381, CD3423, Clos_1022, null, NT01CX_0574, Ccel_1276, CBO0950, CLOBAR_01410, CBY_3404)
- cbiK (Sirohydrochlorin cobaltochelatase CbiK (EC 4.99.1.3)): 10 of 19 genomes (Cbei_2309, CPF_1436, CTC00743, CAC1373, Clos_0323, null, NT01CX_0573, CBO0952, CLOBAR_01409, CBY_3393)
- cobD (L-threonine 3-O-phosphate decarboxylase (EC 4.1.1.81)): 10 of 19 genomes (CTC00722, CAC1369, CD3432, Clos_2211, null, NT01CX_2083, Ccel_1287, CBO0916, CLOBAR_01419, CBY_3406)
- cbiT (Cobalt-precorrin-6y C15-methyltransferase [decarboxylating] (EC 2.1.1.-)): 9 of 19 genomes (Cbei_2314, CPF_1432, CAC1378, CD3427, Clos_1018, NT01CX_0579, CBO0939, CLOBAR_01414, CBY_3399)
- cbiB (Adenosylcobinamide-phosphate synthase): 9 of 19 genomes (CTC00721, CD3433, Clos_2212, null, NT01CX_2082, Ccel_1286, CBO0915, CLOBAR_01420, CBY_3405)
- cbiE (Cobalt-precorrin-6y C5-methyltransferase (EC 2.1.1.-)): 8 of 19 genomes (Cbei_2313, CPF_1433, CD3428, Clos_1017, NT01CX_0580, CBO0937, CLOBAR_01415, CBY_3398)
- btuF (Vitamin B12 ABC transporter, B12-binding component BtuF): 6 of 19 genomes (CPF_1296, CTC00960, Clos_0915, null, NT01CX_2084, Ccel_3204)
- btuC (Vitamin B12 ABC transporter, permease component BtuC): 6 of 19 genomes (CPF_1297, CTC00961, Clos_0916, null, NT01CX_2085, Ccel_3203)
- btuD (Vitamin B12 ABC transporter, ATPase component BtuD): 6 of 19 genomes (CPF_1298, CTC00962, Clos_0917, null, NT01CX_2086, Ccel_3202)
- hemC (Porphobilinogen deaminase (EC 2.5.1.61)): 6 of 19 genomes (CTC00727, CD3421, null, Ccel_1277, CBO0920, CLOBAR_01407)
- cobA-hemD (Uroporphyrinogen-III methyltransferase (EC 2.1.1.107) / Uroporphyrinogen-III synthase (EC 4.2.1.75)): 6 of 19 genomes (CTC00728, CD3420, null, Ccel_1278, CBO0921, CLOBAR_01406)
- hemB (Porphobilinogen synthase (EC 4.2.1.24)): 6 of 19 genomes (CTC00729, CD3419, null, Ccel_1279, CBO0923, CLOBAR_01405)
- cblT (Substrate-specific component CblT of predicted B12-regulated ECF transporter for dimethylbenzimidazole): 4 of 19 genomes (CPF_1515, CTC00741, Clos_2207, CBO0951)
- btuF1 (Vitamin B12 ABC transporter, B12-binding component BtuF): 4 of 19 genomes (CTC01372, CAC2441, CD2999, Clos_0948)
- btuC1 (Vitamin B12 ABC transporter, permease component BtuC): 4 of 19 genomes (CTC01371, CAC2442, CD2998, Clos_0949)
- btuD1 (Vitamin B12 ABC transporter, ATPase component BtuD): 4 of 19 genomes (CTC01370, CAC2443, CD2997, Clos_0950)
- cobT (Nicotinate-nucleotide--dimethylbenzimidazole phosphoribosyltransferase (EC 2.4.2.21)): 4 of 19 genomes (CTC02290, CAC1372, null, NT01CX_2077)
- btuR (Cob(I)alamin adenosyltransferase (EC 2.5.1.17)): 4 of 19 genomes (CTC00746, null, CBO0954, CLOLEP_00717)
- pduX (Threonine kinase in B12 biosynthesis): 4 of 19 genomes (CAC1371, CD3431, CBO0953, CLOBAR_01418)
- cobU (Adenosylcobinamide-phosphate guanylyltransferase (EC 2.7.7.62)): 4 of 19 genomes (CAC1383, Clos_2210, null, NT01CX_2078)
- cobS (Cobalamin synthase): 4 of 19 genomes (CAC1384, Clos_2209, null, NT01CX_2079)
- cobC (Alpha-ribazole-5'-phosphate phosphatase (EC 3.1.3.73)): 4 of 19 genomes (CAC1385, Clos_2208, null, NT01CX_2080)
- cblS (Predicted alpha-ribazole-5-phosphate synthase CblS for cobalamin biosynthesis): 3 of 19 genomes (CPF_1514, CTC00742, Clos_2206)
- dppD (Oligopeptide transport system permease protein OppB (TC 3.A.1.5.1)): 3 of 19 genomes (CTC01403, CLOBOL_07305, CLOBAR_00566)
- hemA (Glutamyl-tRNA reductase (EC 1.2.1.70)): 3 of 19 genomes (CTC00725, null, Ccel_1274)
- hemL (Glutamate-1-semialdehyde aminotransferase (EC 5.4.3.8)): 3 of 19 genomes (CTC00730, null, Ccel_1280)
- cysG3 (Siroheme synthase / Precorrin-2 oxidase (EC 1.3.1.76)): 3 of 19 genomes (CD3418, null, CLOBAR_01402)
- cbrV (Transmembrane component CbrV of energizing module of predicted cobalamin ECF transporter): 3 of 19 genomes (CLOSS21_00426, CLOLEP_00714, CLONEX_02598)
- cbrU (Duplicated ATPase component CbrU of energizing module of predicted cobalamin ECF transporter): 3 of 19 genomes (CLOSS21_00427, CLOLEP_00715, CLONEX_02599)
- cbrT (Substrate-specific component CbrT of predicted cobalamin ECF transporter): 3 of 19 genomes (CLOSS21_00428, CLOLEP_00716, CLONEX_02600)
- dppA (periplasmic dipeptide transport protein precursor): 2 of 19 genomes (CTC01400, CLOBAR_00567)
- dppB (transport system permease, nickel or dipeptide): 2 of 19 genomes (CTC01401, CLOBAR_00569)
- dppC (transport system permease, dipeptide or nickel): 2 of 19 genomes (CTC01402, CLOBAR_00568)
- cysG1 (Siroheme synthase / Precorrin-2 oxidase (EC 1.3.1.76) / Sirohydrochlorin ferrochelatase (EC 4.99.1.4)): 2 of 19 genomes (CTC00726, CBO0919)
- cbiET (Cobalt-precorrin-6y C5-methyltransferase (EC 2.1.1.-) / Cobalt-precorrin-6y C15-methyltransferase [decarboxylating] (EC 2.1.1.-)): 2 of 19 genomes (CTC00734, Ccel_1282)
- Fnod_1372 (conserved hypothetical protein [Pyrococcus horikoshii]; COG2102: Predicted ATPases of PP-loop superfamily; IPR002761: Domain of unknown function DUF71): 1 of 19 genomes (CPF_1299)
- dppF (peptide transport ATP-binding protein): 1 of 19 genomes (CTC01404)
- crdX (Cobalamine-related hypothetical metal-binding protein CrdX): 1 of 19 genomes (CAC2444)
- cbiKL (Sirohydrochlorin cobaltochelatase CbiK (EC 4.99.1.3) / Cobalt-precorrin-2 C20-methyltransferase (EC 2.1.1.130)): 1 of 19 genomes (CD3422)
- cobN (Cobalt chelatase CobN subunit): 1 of 19 genomes (Clos_2328)
- chlI (Cobalt chelatase ChiI subunit): 1 of 19 genomes (Clos_2327)
- chlD (Cobalt chelatase ChiD subunit): 1 of 19 genomes (Clos_2326)
- THA_169 (YidE/YbjL duplication): 1 of 19 genomes (Clos_0622)
- sucC (Succinyl-CoA ligase [ADP-forming] beta chain (EC 6.2.1.5)): 1 of 19 genomes (Clos_0623)
- sucD (Succinyl-CoA ligase [ADP-forming] alpha chain (EC 6.2.1.5)): 1 of 19 genomes (Clos_0624)
- cobU2 (cobalamin biosynthesis protein CobU, putative, truncation): 1 of 19 genomes (null)
- cbiX (Sirohydrochlorin cobaltochelatase (EC 4.99.1.3)): 1 of 19 genomes (Ccel_1281)
- cobW (Putative metal chaperone, involved in Zn homeostasis, GTPase of COG0523 family): 1 of 19 genomes (CLOSCI_02169)
- mtbC (Dimethylamine corrinoid protein 2): 1 of 19 genomes (CLOSCI_02168)
- hemE (hypothetical protein): 1 of 19 genomes (CLOSCI_02167)
- CBO1493 (Methylcobalamin:coenzyme M methyltransferase, methylamine-specific): 1 of 19 genomes (CLOSCI_02166)
- mtbA (Methylcobalamin:coenzyme M methyltransferase, methylamine-specific): 1 of 19 genomes (CLOSCI_02164)
- CBO1491 (probable electron transfer protein): 1 of 19 genomes (CLOSCI_02163)
- nikA (nickel ABC transporter, periplasmic nickel-binding protein): 1 of 19 genomes (CLOBOL_07302)
- nikB (nickel ABC transporter, permease subunit NikB): 1 of 19 genomes (CLOBOL_07303)
- nikC (nickel ABC transporter, permease subunit NikC): 1 of 19 genomes (CLOBOL_07304)
- metE (hypothetical protein): 1 of 19 genomes (CLOBOL_07307)
- wrbA (Iron-sulfur flavoprotein): 1 of 19 genomes (CBO0927)
- Cbei_2684 (HD domain protein): 1 of 19 genomes (CBO0928)
- CBO0931 (Acetyltransferase (EC 2.3.1.-)): 1 of 19 genomes (CBO0931)
- CD0837 (Nitroreductase family protein): 1 of 19 genomes (CBO0933)
- CBO0938 (CAAX amino terminal protease family protein): 1 of 19 genomes (CBO0938)
- Cbei_3085 (Isochorismatase (EC 3.3.2.1)): 1 of 19 genomes (CBO0945)
- sstT (hypothetical protein): 1 of 19 genomes (CLOBAR_01404)

Regulog: Cobalamin - Clostridiaceae
Biological process: Cobalamin biosynthesis
Effector: Adenosylcobalamin
Regulator family: RF00174
